Pathway: polypeptide chain elongation
Organism: Fusobacterium nucleatum subsp. nucleatum (strain ATCC 25586 / DSM 15643 / BCRC 10681 / CIP 101130 / JCM 8532 / KCTC 2640 / LMG 13131 / VPI 4355)

Class: Protein biosynthesis

Member: Elongation factor P, gene efp (FN0720), UniProt Q8R5X5
  Location: Cytoplasm
  Function: Involved in peptide bond synthesis. Stimulates efficient translation and peptide-bond synthesis on native or reconstituted 70S ribosomes in vitro. Probably functions indirectly by altering the affinity of the ribosome for aminoacyl-tRNA, thus increasing their reactivity as acceptors for peptidyl transferase.
  Evidence for the pathway: by sequence model
